SIL1 (Homo sapiens): relations recorded in Comparative Toxicogenomics Database

SIL1 is affected by 17beta-hydroxy-17-methylestra-4,9,11-trien-3-one [PMID 17152098]; 4,4'-sulfonyldiphenol [PMID 31945527]; 5-aza-2'-deoxycytidine [PMID 23300844]; Aflatoxin B2 alpha [PMID 30157460]; Arsenic [PMID 25304211]; Zinc deficiency [PMID 22171008]; aflatoxin B1 [PMID 30157460]; benzo[a]pyrene [PMID 21715664, 22316170, 26238291, 27901495, 30157460]; benzo[a]pyrene diol epoxide I [PMID 26238291]; bisphenol A [PMID 25181051, 29275510, 30903817, 31601247]; carcinogenic agent [PMID 22269147]; cisplatin [PMID 23300844, 24280081]; copper(II) sulfate [PMID 19549813]; cyclosporin A [PMID 25562108]; dinophysistoxin 1 [PMID 28939011]; doxorubicin [PMID 29803840]; ethyl methanesulfonate [PMID 23649840]; fulvestrant [PMID 31601247]; ivermectin [PMID 32959892]; mutagen [PMID 22269147]; sodium arsenite [PMID 34032870]; sodium dichromate [PMID 17685462]; temozolomide [PMID 31758290]; thapsigargin [PMID 22378314]; tunicamycin [PMID 22378314, 29453283].
SIL1 is affected by valproic acid [PMID 23179753].